Type: small molecule
Organism: Homo sapiens

Targets:
[this small molecule] up-regulates Citric_Acid_Cycle (phenotype) (indirect). PMID 15953811
[this small molecule] up-regulates the activity of TET2 by binding. PMID 25699704
[this small molecule] up-regulates the activity of HIF1A by chemical activation. PMID 20383689
[this small molecule] up-regulates the activity of HR by chemical activation. PMID 29981745
[this small molecule] up-regulates the activity of KDM2A by chemical activation. PMID 29981745
[this small molecule] up-regulates the activity of KDM2B by chemical activation. PMID 29981745
[this small molecule] up-regulates the activity of KDM3A by chemical activation. PMID 29981745
[this small molecule] up-regulates the activity of KDM3B by chemical activation. PMID 29981745
[this small molecule] up-regulates the activity of KDM4A by chemical activation. PMID 29981745
[this small molecule] up-regulates the activity of KDM4B by chemical activation. PMID 29981745
[this small molecule] up-regulates the activity of KDM4C by chemical activation. PMID 29981745
[this small molecule] up-regulates the activity of KDM4D by chemical activation. PMID 29981745
[this small molecule] up-regulates the activity of KDM4E by chemical activation. PMID 29981745
[this small molecule] up-regulates the activity of KDM4F by chemical activation. PMID 29981745
[this small molecule] up-regulates the activity of KDM5A by chemical activation. PMID 29981745
[this small molecule] up-regulates the activity of KDM5B by chemical activation. PMID 29981745
[this small molecule] up-regulates the activity of KDM5C by chemical activation. PMID 29981745
[this small molecule] up-regulates the activity of KDM5D by chemical activation. PMID 29981745
[this small molecule] up-regulates the activity of KDM6A by chemical activation. PMID 29981745
[this small molecule] up-regulates the activity of KDM6B by chemical activation. PMID 29981745
[this small molecule] up-regulates the activity of KDM7A by chemical activation. PMID 29981745
[this small molecule] up-regulates the activity of PHF2 by chemical activation. PMID 29981745
[this small molecule] up-regulates the activity of PHF8 by chemical activation. PMID 29981745
[this small molecule] up-regulates the activity of RIOX1 by chemical activation. PMID 29981745
[this small molecule] up-regulates the activity of UTY by chemical activation. PMID 29981745
[this small molecule] up-regulates the quantity of (R)-2-hydroxyglutarate(2-) (small molecule) as its precursor. PMID 25406093
[this small molecule] up-regulates the quantity of oxaloacetate(2-) (small molecule) as its precursor. PMID 26003525, PMID 31422819
[this small molecule] up-regulates the quantity of succinate(2-) (small molecule) as its precursor. PMID 11431483
[this small molecule] up-regulates the quantity of succinyl-CoA(5-) (small molecule) as its precursor. PMID 15953811

Regulator: 2-oxoglutarate(2-)
Identifier: CHEBI:16810